Mechanism-based combinatorial experimental regimens aimed at disrupting known oncogenic cooperation pathways in ABC-DLBCLs
Novel drug targets for personalized precision medicine in relapsed/refractory diffuse large B-cell lymphoma: a comprehensive review. Rosalba Camicia, et al. Mol Cancer. 2015;14:207. PMC4676894, F9

Mechanism-based combinatorial experimental regimens aimed at disrupting known oncogenic cooperation pathways in ABC-DLBCLs. Targets for rational mechanism-based combinatorial experimental regimens are shown for ABC-DLBCL (a and b). The black thick lines connecting the different drug targets pathways depict established biological interactions and/or dependencies. The single drugs listed in (a) have either proven clinical activity in patients with DLBCL or are currently in clinical trials for patients with B-cell lymphoma, including DLBCL. Pathways in ABC-DLBCL targeted by rational drug combinations using drugs tested as single agent in preclinical studies or clinical trials are shown in (b). Bortezomib and carfilzomib inhibit the 26S proteasome complex thereby blocking the degradation of negative regulators of cell cycle progression as well as of NF-κB inhibitory protein IκBα. Lenalidomide is an immunomodulatory agent directly binding to the E3 ubiquitin ligase substrate receptor CRBN and promoting the recruitment of its common substrates to the E3 ubiquitin ligase complex, thus leading to substrate ubiquitinylation and degradation [] and subsequent repression of IRF4, a hallmark of ABC-DLBCL cells, thereby inhibiting the BCR-mediated canonical NF-κB-dependent pro-survival signaling pathways [, ]. Silvestrol inhibits RNA helicase and translation initiationfactor eIF4A thereby blocking translation (i.e., of oncogenic factors) []. Azacytidine (AZA) and decitabine/5-aza-2′-deoxycytidine (DAC/5-AZA) inhibit DNA methyltransferases (mainly DMNT1 and DMNT3) resulting in the re-expression of tumor-suppressor genes [, ]. Mechanism-based drug combinations targeting the biological interaction between MYC and BCL2 as well as MYC and the PI3K/AKT/mTORC1 pathway are aimed for both GCB- and ABC-DLBCL. Adapted from REF: [, ]. Information for this figure was gleaned from the following references: [, , , –, , , , , , , , , –, , , , , –, , , , , , , , , , , –, , , , , , , , , , , –, –, , , , , , –, , , , , –, –, , , , –, , –, , , , , –]. See also Additional file : Table S2 and S5–S9. Abbreviations: BCR B cell receptor, BTK Bruton’s tyrosine kinase, CD40L CD40 ligand, JAK Janus kinase, CRBN cereblon, IRF4 interferon-regulatory factor 4, MALT1 mucosa-associated lymphoid tissue lymphoma translocation protein 1, BCL10 B cell lymphoma protein 10, TLR Toll-like receptor, MyD88 myeloid differentiation primary response 88, CARD11 caspase recruitment domain family, member 11, PKCβ protein kinase Cβ, IKK inhibitor kappa B (IκB) kinase, NF-κB nuclear factor-kappa B, NIK NF-κB inducing kinase, STAT signal transducer and activator of transcription, PI3K phosphoinositide 3-kinase, mTORC1 mammalian target of rapamycin (mTOR) complex 1, BCL2 B-cell lymphoma protein 2, BCL6 B-cell lymphoma protein 6, TGFβR transforming growth factor beta (TGFβ) receptor, HDACi inhibitors of histone deacetylases, BCL6i inhibitors of BCL6, PD-1 programmed cell death, PD-L1 programmed cell death ligand, AZA azacytidine, DAC decitabine

Automatic matches of the figure's words to Homo sapiens gene names (unchecked): BCR, CD40, SYK, SMAD1, SMAD5, CARD11, JAK1, JAK2, MYD88, BCL10, IRAK4, BCL2, MYC, RELB, IRF4, BCL6, STAT3, PTEN
